An enzyme

Reaction
* tetrahydroxypteridine = xanthine-8-carboxylate

Reactions in KEGG
* Tetrahydroxypteridine <=> Xanthine-8-carboxylate (R04154)

Substrates
* tetrahydroxypteridine

Products
* xanthine-8-carboxylate

The enzyme described above: tetrahydroxypteridine cycloisomerase
EC 5.5.1.3
Class: Isomerases > Intramolecular lyases > Intramolecular lyases (only sub-subclass identified to date)
Systematic name: tetrahydroxypteridine lyase (isomerizing)

History
* EC 5.5.1.3 created 1972

References
* MCNUTT WS and DAMLE SP. TETRAOXYPTERIDINE ISOMERASE. J Biol Chem 239:4272-9 (1964) PMID:14247682
